ANK1 (Homo sapiens): relations recorded in Comparative Toxicogenomics Database
This database curates links between chemicals and genes. Its gene-to-gene pairs are inferred by rule, often only because both genes are linked to the same chemical, so the cited papers may not show a direct effect.

ANK1 has its expression controlled by NOG [PMID 27188386]; TGFB1 [PMID 30165855].
ANK1 has its state changed by CXCL8 [PMID 25435355, 28238931]; HSPA1A [PMID 25435355, 31730894].
ANK1 is affected by 17beta-estradiol [PMID 30165855]; 2,2',4,4'-Tetrabromodiphenyl ether [PMID 31675489]; 2,4,6-tribromophenol [PMID 31675489]; 2,4-dibromophenyl 2,4,6-tribromophenyl ether [PMID 31675489]; 3,3',5,5'-tetrabromobisphenol A [PMID 31675489]; 4,4'-sulfonyldiphenol [PMID 31601247]; Aflatoxin B2 alpha [PMID 30157460]; Arsenic [PMID 25304211]; CGP 52608 [PMID 28238834]; Mercury [PMID 19937285]; O-methyleugenol [PMID 32234424]; S-(1,2-dichlorovinyl)-L-cysteine [PMID 35811015]; aflatoxin B1 [PMID 27153756, 30157460]; all-trans-retinoic acid [PMID 33167477]; benzo[a]pyrene [PMID 25435355, 27901495, 30157460, 32234424]; benzo[e]pyrene [PMID 30157460]; bisphenol A [PMID 31601247, 31675489]; calcitriol [PMID 21592394]; carbamazepine [PMID 25979313]; cisplatin [PMID 27392435]; decabromodiphenyl ether [PMID 31675489]; dicrotophos [PMID 28302478]; dorsomorphin [PMID 27188386]; doxorubicin [PMID 28940058, 30031762]; ethyl methanesulfonate [PMID 23649840].
ANK1 is affected by etoposide [PMID 29397400]; genistein [PMID 16705744]; lead(0) [PMID 28903495, 31636367]; lipopolysaccharide [PMID 35811015]; malathion [PMID 37047231]; mercury dibromide [PMID 26272509, 27188386]; methapyrilene [PMID 30157460]; p-chloromercuribenzoic acid [PMID 26272509, 27188386]; phenylmercury acetate [PMID 26272509, 27188386]; sodium arsenite [PMID 28589171, 34032870]; sunitinib [PMID 31533062]; testosterone [PMID 21592394]; testosterone enanthate [PMID 17440010]; valproic acid [PMID 25064622, 25979313].
ANK1 is in a complex with RORA.